Relations of Homo sapiens CCDC144NL in Comparative Toxicogenomics Database, through Pathway Commons
This database curates links between chemicals and genes. Its gene-to-gene pairs are inferred by rule, often only because both genes are linked to the same chemical, so the cited papers may not show a direct effect.

CCDC144NL is affected by 2-deoxy-D-glucose [PMID 33770205]; 3-methylcholanthrene [PMID 20348232]; N(alpha)-methyl-L-tryptophan [PMID 31054353]; acrylamide [PMID 32763439]; benzo[a]pyrene [PMID 27901495]; bisphenol A [PMID 31601247]; bleomycin A2 [PMID 33770205]; cadmium dichloride [PMID 33770205]; fulvestrant [PMID 31601247]; leflunomide [PMID 28988120]; silicon dioxide [PMID 23806026]; valproic acid [PMID 29154799].
CCDC144NL is in a complex with AHR.